XMP biosynthesis via salvage pathway in Streptococcus equi subsp. zooepidemicus (strain H70)

Class: Purine metabolism

Sub-pathway: XMP from xanthine
Step 1 of 1: Xanthine phosphoribosyltransferase, gene xpt (SZO_09300), UniProt C0MF03, EC 2.4.2.22
  XMP + diphosphate = xanthine + 5-phospho-alpha-D-ribose 1-diphosphate [RHEA:10800]
  Location: Cytoplasm
  Function: Converts the preformed base xanthine, a product of nucleic acid breakdown, to xanthosine 5'-monophosphate (XMP), so it can be reused for RNA or DNA synthesis.
  Evidence for the pathway: by sequence model
